Relations of Homo sapiens HELT in Comparative Toxicogenomics Database, through Pathway Commons
Gene-to-gene relations here were derived automatically, often by joining two papers through a shared chemical. They need not mean that one gene acts on the other.

HELT is affected by CGP 52608 [PMID 28238834]; Resveratrol [PMID 23557933]; arsenite(3-) [PMID 23974009]; benzo[a]pyrene [PMID 27901495]; bisphenol A [PMID 31601247]; cadmium atom [PMID 24376830, 35301059]; fulvestrant [PMID 31601247].
HELT is in a complex with RORA.